Organism: Synechococcus sp. (strain CC9311)

Sub-pathway: (S)-tetrahydrodipicolinate from L-aspartate
Step 3 of 4: 4-hydroxy-tetrahydrodipicolinate synthase, gene dapA (sync_0068), UniProt Q0IE16, EC 4.3.3.7
  L-aspartate 4-semialdehyde + pyruvate = (2S,4S)-4-hydroxy-2,3,4,5-tetrahydrodipicolinate + H2O + H(+) [RHEA:34171]
  Location: Cytoplasm
  Evidence for the pathway: by sequence model

Sub-pathway: LL-2,6-diaminopimelate from (S)-tetrahydrodipicolinate (aminotransferase route)
Step 1 of 1: LL-diaminopimelate aminotransferase, gene dapL (sync_0372), UniProt Q0ID68, EC 2.6.1.83
  (2S,6S)-2,6-diaminopimelate + 2-oxoglutarate = (S)-2,3,4,5-tetrahydrodipicolinate + L-glutamate + H2O + H(+) [RHEA:23988]
  Cofactors: pyridoxal 5'-phosphate
  Function: Involved in the synthesis of meso-diaminopimelate (m-DAP or DL-DAP), required for both lysine and peptidoglycan biosynthesis. Catalyzes the direct conversion of tetrahydrodipicolinate to LL-diaminopimelate.
  Evidence for the pathway: by sequence model

Pathway: L-lysine biosynthesis via DAP pathway (amino-acid biosynthesis) in Synechococcus sp. (strain CC9311).
